EC 4.2.1.171: cis-L-3-hydroxyproline dehydratase

Other names: cis-L-3-hydroxyproline hydro-lyase
Class: Lyases (EC 4.-.-.-) > Carbon-oxygen lyases (EC 4.2.-.-) > Hydro-lyases (EC 4.2.1.-)
Reaction catalysed:
- cis-3-hydroxy-L-proline = 1-pyrroline-2-carboxylate + H2O
Rhea reactions: cis-3-hydroxy-L-proline = 1-pyrroline-2-carboxylate + H2O (RHEA:47624)
Cofactors recorded on its proteins: Fe(3+) (3), Mg(2+) (2)

Swiss-Prot proteins (5 in 5 organisms):
- Agrobacterium fabrum (strain C58 / ATCC 33970) (Agrobacterium tumefaciens (strain C58)): lhpI (A9CH00)
- Ancylobacter novellus (strain ATCC 8093 / DSM 506 / JCM 20403 / CCM 1077 / IAM 12100 / NBRC 12443 / NCIMB 10456) (Starkeya novella): Snov_0156 (D7A0Y2)
- Pseudomonas aeruginosa (strain ATCC 15692 / DSM 22644 / CIP 104116 / JCM 14847 / LMG 12228 / 1C / PRS 101 / PAO1): lhpI (Q9I485)
- Roseibium aggregatum (strain ATCC 25650 / DSM 13394 / JCM 20685 / NBRC 16684 / NCIMB 2208 / IAM 12614 / B1) (Stappia aggregata): SIAM614_28497 (A0NXQ8)
- Trichoderma reesei (strain QM6a) (Filamentous fungus) (Hypocrea jecorina): lhpI (G0REW7)
